Quantitative cellular description of gastric slow wave activity (CellML model, repository ModelEngineering/ExplorerSB)

Publication: PMID 18276830

This model is known to run in JSIM, COR and OpenCell to recreate the published results. The units have been checked and they are consistent. The CellML model was created by Alberto Corrias and taken from the NUS Computational Bioengineering Laboratory website.
Abstract: Interstitial cells of Cajal (ICC) are responsible for the spontaneous and omnipresent electrical activity in the stomach. A quantitative description of the intracellular processes whose coordinated activity is believed to generate electrical slow waves has been developed and is presented here. In line with recent experimental evidence, the model describes how the interplay between the mitochondria and the endoplasmic reticulum in cycling intracellular Ca2+ provides the primary regulatory signal for the initiation of the slow wave. The major ion channels that have been identified as influencing slow wave activity have been modeled according to data obtained from isolated ICC. The model has been validated by comparing the simulated profile of the slow waves with experimental recordings and shows good correspondence in terms of frequency, amplitude, and shape in both control and pharmacologically altered conditions.
The complete original paper reference is cited below:
Quantitative cellular description of gastric slow wave activity, Alberto Corrias, Martin L. Buist 2008, Am J Physiol Gastrointest Liver Physiol , 294, G989-G995. PubMed ID: 18276830
The documented original is available at the National University of Singapore's Computational Bioengineering Laboratory website.

Component Environment
  values: T = 310 Temperature units, T_exp = 297 Temperature units, F = 96.4846 F units, R = 8.3144 R units, Q10Ca = 2.1, Q10K = 1.5, Q10Na = 2.45, Ca_o = 2.5 millimolar, Na_o = 137 millimolar, K_o = 7 millimolar, Cl_o = 134 millimolar
  FoRT = F / (R * T)
  RToF = R * T / F
  T_correction_Ca = Q10Ca^((T - T_exp) / 10)
  T_correction_K = Q10K^((T - T_exp) / 10)
  T_correction_Na = Q10Na^((T - T_exp) / 10)
  T_correction_BK = 1.1 * (T - T_exp)
Component ICC_Membrane
  values: Cm = 0.025 capacitance units, Vol = 1e-12 volume units, P_cyto = 0.7, fc = 0.01, Vm = -67 voltage units, Ca_i = 9.93087e-06 millimolar, Na_i = 30 millimolar, K_i = 120 millimolar, Cl_i = 88 millimolar
  V_cyto = Vol * P_cyto
  d(Vm)/dtime = (-1) * 1 / Cm * (I_Na + I_Ltype + I_VDDR + I_kv11 + I_ERG + I_BK + I_CaCl + I_NSCC + I_bk + J_PMCA * 2 * 1000000 * 1000000 * F * V_cyto)
  d(Ca_i)/dtime = fc * (((-1) * I_Ltype + (-1) * I_VDDR) / (2 * 1000000 * 1000000 * F * V_cyto) + J_leak + (-1) * J_PMCA)
Component d_Ltype
  values: d_Ltype = 0
  d_inf_Ltype = 1 / (1 + exp((Vm + 17) / (-4.3)))
  tau_d_Ltype = T_correction_Ca * 0.001
  d(d_Ltype)/dtime = (d_inf_Ltype - d_Ltype) / tau_d_Ltype
Component f_Ltype
  values: f_Ltype = 1
  f_inf_Ltype = 1 / (1 + exp((Vm + 43) / 8.9))
  tau_f_Ltype = T_correction_Ca * 0.086
  d(f_Ltype)/dtime = (f_inf_Ltype - f_Ltype) / tau_f_Ltype
Component f_ca_Ltype
  values: f_ca_Ltype = 1
  f_ca_inf_Ltype = 1 - 1 / (1 + exp((Ca_i - 0.0001 - 0.000214) / (-1.31e-05)))
  tau_f_ca_Ltype = T_correction_Ca * 0.002
  d(f_ca_Ltype)/dtime = (f_ca_inf_Ltype - f_ca_Ltype) / tau_f_ca_Ltype
Component I_Ltype
  values: G_max_Ltype = 2 conductance units
  E_Ca = 0.5 * RToF * ln(Ca_o / Ca_i)
  I_Ltype = G_max_Ltype * f_Ltype * d_Ltype * f_ca_Ltype * (Vm - E_Ca)
Component J_PMCA
  values: J_max_PMCA = 0.088464 millimolar per second
  J_PMCA = J_max_PMCA * 1 / (1 + 0.000298 / Ca_i)
Component d_VDDR
  values: d_VDDR = 0
  d_inf_VDDR = 1 / (1 + exp((Vm + 26) / (-6)))
  tau_d_VDDR = T_correction_Ca * 0.006
  d(d_VDDR)/dtime = (d_inf_VDDR - d_VDDR) / tau_d_VDDR
Component f_VDDR
  values: f_VDDR = 1
  f_inf_VDDR = 1 / (1 + exp((Vm + 66) / 6))
  tau_f_VDDR = T_correction_Ca * 0.04
  d(f_VDDR)/dtime = (f_inf_VDDR - f_VDDR) / tau_f_VDDR
Component I_VDDR
  values: G_max_VDDR = 3 conductance units
  E_Ca = 0.5 * RToF * ln(Ca_o / Ca_i)
  I_VDDR = G_max_VDDR * f_VDDR * d_VDDR * (Vm - E_Ca)
Component d_CaCl
  values: tau_d_CaCl = 0.03 time units, d_CaCl = 0
  d_inf_CaCl = 1 / (1 + (0.00014 / Ca_i)^3)
  d(d_CaCl)/dtime = (d_inf_CaCl - d_CaCl) / tau_d_CaCl
Component I_CaCl
  values: G_max_CaCl = 10.1 conductance units
  E_Cl = RToF * ln(Cl_i / Cl_o)
  I_CaCl = G_max_CaCl * d_CaCl * (Vm - E_Cl)
Component d_BK
  d_BK = 1 / (1 + exp(Vm / (-17) - 2 * ln(Ca_i / 0.001)))
Component I_BK
  values: G_max_BK = 23 conductance units
  E_K = RToF * ln(K_o / K_i)
  I_BK = (G_max_BK + T_correction_BK) * d_BK * (Vm - E_K)
Component I_bk
  values: G_max_bk = 0.15 conductance units
  E_K = RToF * ln(K_o / K_i)
  I_bk = G_max_bk * (Vm - E_K)
Component d_ERG
  values: d_ERG = 0
  d_inf_ERG = 0.2 + 0.8 / (1 + exp((Vm + 20) / (-1.8)))
  tau_d_ERG = T_correction_K * 0.003
  d(d_ERG)/dtime = (d_inf_ERG - d_ERG) / tau_d_ERG
Component I_ERG
  values: G_max_ERG = 2.5 conductance units
  E_K = RToF * ln(K_o / K_i)
  I_ERG = G_max_ERG * d_ERG * (Vm - E_K)
Component d_kv11
  values: d_kv11 = 0
  d_inf_kv11 = 1 / (1 + exp((Vm + 25) / (-7.7)))
  tau_d_kv11 = T_correction_K * 0.005
  d(d_kv11)/dtime = (d_inf_kv11 - d_kv11) / tau_d_kv11
Component f_kv11
  values: f_kv11 = 1
  f_inf_kv11 = 0.5 + 0.5 / (1 + exp((Vm + 44.8) / 4.4))
  tau_f_kv11 = T_correction_K * 0.005
  d(f_kv11)/dtime = (f_inf_kv11 - f_kv11) / tau_f_kv11
Component I_kv11
  values: G_max_kv11 = 6.3 conductance units
  E_K = RToF * ln(K_o / K_i)
  I_kv11 = G_max_kv11 * f_kv11 * d_kv11 * (Vm - E_K)
Component d_Na
  values: d_Na = 0
  d_inf_Na = 1 / (1 + exp((Vm + 47) / (-4.8)))
  tau_d_Na = T_correction_Na * 0.003
  d(d_Na)/dtime = (d_inf_Na - d_Na) / tau_d_Na
Component f_Na
  values: f_Na = 1
  f_inf_Na = 1 / (1 + exp((Vm + 78) / 7))
  tau_f_Na = T_correction_Na * 0.0016
  d(f_Na)/dtime = (f_inf_Na - f_Na) / tau_f_Na
Component I_Na
  values: G_max_Na = 20 conductance units
  E_Na = RToF * ln(Na_o / Na_i)
  I_Na = G_max_Na * f_Na * d_Na * (Vm - E_Na)
Component d_NSCC
  values: tau_d_NSCC = 0.35 time units, d_NSCC = 0
  d_inf_NSCC = 1 / (1 + (7.45e-05 / Ca_PU)^(-85))
  d(d_NSCC)/dtime = (d_inf_NSCC - d_NSCC) / tau_d_NSCC
Component I_NSCC
  values: G_max_NSCC = 12.15 conductance units, NaPerm_o_Kperm = 1.05608
  E_NSCC = RToF * ln((K_o + Na_o * NaPerm_o_Kperm) / (K_i + Na_i * NaPerm_o_Kperm))
  I_NSCC = G_max_NSCC * d_NSCC * (Vm - E_NSCC)
Component PU_unit
  values: P_PU = 0.001, P_mito = 0.12871, P_ER = 0.1, fe = 0.01, fm = 0.0003, Ca_PU = 9.02e-05 millimolar, Ca_m = 0.000136 millimolar, Ca_ER = 0.007299 millimolar, ADP_m = 2.60093 millimolar, ADP_i = 0.0077282 millimolar, NADH_m = 0.101476 millimolar, h = 0.9397, IP3 = 0.0006 millimolar, deltaPsi = 164 voltage units, deltapH = -0.4, Cmito = 0.006995 millifarads, K_res = 1.35e+18, r1 = 2.077e-18, r2 = 1.728e-09, r3 = 1.059e-26, ra = 6.394e-10 rate constants units, rb = 1.762e-13 rate constants units, rc1 = 2.656e-19 rate constants units, rc2 = 8.632e-27 rate constants units, deltaPsi_B = 50 voltage units, g = 0.85, K_F1 = 1.71e+09 millimolar, Pi_m = 20 millimolar, p1 = 1.346e-08, p2 = 7.739e-07, p3 = 6.65e-15, pa = 1.656e-05 rate constants units, pb = 3.373e-07 rate constants units, pc1 = 9.651e-14 rate constants units, pc2 = 4.845e-19 rate constants units, frac = 0.5, K_act = 0.00038 millimolar, na = 2.8, deltaPsi_star = 91 voltage units, K_Na = 9.4 millimolar, K_Ca = 0.003 millimolar, K_trans = 0.006 millimolar, L = 50, b = 0.5, beta_max = 2.055 rate constants units, beta1 = 1.66 per millimolar, beta2 = 0.0249 per millimolar, beta3 = 4 per millimolar, beta4 = 2.83 per millimolar, beta5 = 1.3 per millimolar, beta6 = 2.66 per millimolar, beta7 = 0.16 per millimolar, KCa_PDH = 5e-05 millimolar, u1 = 15, u2 = 1.1, n = 2, K_Glc = 8.7 millimolar, nhyd = 2.7, K_hyd = 0.05125 rate constants units, J_ERleak = 1.66667 rate constants units, Jmax_IP3 = 50000 rate constants units, d_IP3 = 0.00025 millimolar, d_ACT = 0.001 millimolar, d_INH = 0.0014 millimolar, tauh = 4 time units, Jmax_serca = 1.8333 millimolar per second, k_serca = 0.00042 millimolar, conc = 0.001 millimolar, Jmax_uni = 5000 rate constants units, Jmax_NaCa = 0.05 millimolar per second, J_max_leak = 0.01 rate constants units, rho_res = 0.4 millimolar, rho_F1 = 0.7 millimolar, g_H = 0.0033333 millimolar per second per millivolt, J_red_basal = 0.3333 millimolar per second, Jmax_ANT = 15 millimolar per second, J_hyd_max = 0.037625 millimolar per second, Glc = 1 millimolar, total_NAD_m = 8 millimolar, total_ANP_m = 12 millimolar, total_ANP_i = 2 millimolar
  V_MITO = Vol * P_mito
  V_PU = Vol * P_PU
  V_ER = Vol * P_ER
  J_ERout = (Jmax_IP3 * (IP3 / (IP3 + d_IP3))^3 * (Ca_PU / (Ca_PU + d_ACT))^3 * h^3 + J_ERleak) * (Ca_ER - Ca_PU)
  J_SERCA = Jmax_serca * Ca_PU^2 / (k_serca^2 + Ca_PU^2)
  MWC = conc * Ca_PU / K_trans * (1 + Ca_PU / K_trans)^3 / ((1 + Ca_PU / K_trans)^4 + L / (1 + Ca_PU / K_act)^na)
  J_uni = Jmax_uni * (MWC - Ca_m * exp((-2) * FoRT * (deltaPsi - deltaPsi_star))) * 2 * FoRT * (deltaPsi - deltaPsi_star) / (1 - exp((-2) * FoRT * (deltaPsi - deltaPsi_star)))
  J_NaCa = Jmax_NaCa * exp(b * FoRT * (deltaPsi - deltaPsi_star)) / ((1 + (K_Na / Na_i)^n) * (1 + K_Ca / Ca_m))
  J_leak = J_max_leak * (Ca_PU - Ca_i)
  A_res = RToF * ln(K_res * sqrt(NADH_m) / sqrt(NAD_m))
  J_o = rho_res * 0.5 * ((ra * 10^(6 * deltapH) + rc1 * exp(6 * deltaPsi_B * FoRT)) * exp(A_res * FoRT) + (-1) * ra * exp(g * 6 * FoRT * deltaPsi) + rc2 * exp(FoRT * A_res) * exp(FoRT * deltaPsi * 6 * g)) / ((1 + r1 * exp(FoRT * A_res)) * exp(FoRT * deltaPsi_B * 6) + (r2 + r3 * exp(FoRT * A_res)) * exp(FoRT * deltaPsi * g * 6))
  J_Hres = rho_res * 3.966 * (ra * 10^(6 * deltapH) * exp(FoRT * A_res) + rb * 10^(6 * deltapH) + (-1) * (ra + rb) * exp(g * FoRT * deltaPsi * 6)) / ((1 + r1 * exp(FoRT * A_res)) * exp(6 * FoRT * deltaPsi_B) + (r2 + r3 * exp(FoRT * A_res)) * exp(g * 6 * FoRT * deltaPsi))
  J_glyTotal = beta_max * (1 + beta1 * Glc) * beta2 * Glc * ATP_i / (1 + beta3 * ATP_i + (1 + beta4 * ATP_i) * beta5 * Glc + (1 + beta6 * ATP_i) * beta7 * Glc)
  f_PDHa = 1 / (1 + u2 * (1 + u1 / (1 + Ca_m / KCa_PDH)^2))
  J_red = J_red_basal + 6.3944 * f_PDHa * J_glyTotal
  J_pTCA = J_red_basal / 3 + 0.84 * f_PDHa * J_glyTotal
  A_F1 = RToF * ln(K_F1 * ATP_m / (ADP_mfree * Pi_m))
  J_pF1 = rho_F1 * (-1) * ((pa * 10^(3 * deltapH) + pc1 * exp(3 * FoRT * deltaPsi_B)) * exp(FoRT * A_F1) + (-1) * pa * exp(3 * FoRT * deltaPsi) + pc2 * exp(FoRT * A_F1) * exp(3 * FoRT * deltaPsi)) / ((1 + p1 * exp(FoRT * A_F1)) * exp(3 * FoRT * deltaPsi_B) + (p2 + p3 * exp(FoRT * A_F1)) * exp(3 * FoRT * deltaPsi))
  J_HF1 = (-1) * rho_F1 * 3 * (pa * 10^(3 * deltapH) * exp(FoRT * A_F1) + pb * 10^(3 * deltapH) + (-1) * (pa + pb) * exp(3 * FoRT * deltaPsi)) / ((1 + p1 * exp(FoRT * A_F1)) * exp(3 * FoRT * deltaPsi_B) + (p2 + p3 * exp(FoRT * A_F1)) * exp(3 * FoRT * deltaPsi))
  J_ANT = Jmax_ANT * (1 - ATP4_i * ADP3_m / (ADP3_i * ATP4_m) * exp((-1) * FoRT * deltaPsi)) / ((1 + ATP4_i / ADP3_i * exp((-1) * frac * FoRT * deltaPsi)) * (1 + ADP3_m / ATP4_m))
  PMF = deltaPsi - 2.303 * RToF * deltapH
  J_Hleak = g_H * PMF
  J_pGly = 0.15 * J_glyTotal
  J_hydSS = J_hyd_max / (1 + (K_Glc / Glc)^nhyd)
  J_hyd = K_hyd * ATP_i + J_hydSS
  d(NADH_m)/dtime = J_red - J_o
  NAD_m = total_NAD_m - NADH_m
  d(ADP_m)/dtime = J_ANT + (-1) * J_pTCA + (-1) * J_pF1
  ATP_m = total_ANP_m - ADP_m
  ADP_mfree = 0.8 * ADP_m
  ADP3_m = 0.45 * ADP_mfree
  ATP4_m = 0.05 * ATP_m
  d(ADP_i)/dtime = (-1) * J_ANT * V_MITO / V_cyto + J_hyd + (-1) * J_pGly
  ATP_i = total_ANP_i - ADP_i
  ADP_ifree = 0.3 * ADP_i
  ADP3_i = 0.45 * ADP_ifree
  MgADP_i = 0.55 * ADP_ifree
  ATP4_i = 0.05 * ATP_i
  d(Ca_PU)/dtime = fc * ((J_NaCa - J_uni) * V_MITO / V_PU + (J_ERout - J_SERCA) * V_ER / V_PU + (-1) * J_leak * V_cyto / V_PU)
  d(Ca_m)/dtime = fm * (J_uni - J_NaCa)
  d(Ca_ER)/dtime = fe * (J_SERCA - J_ERout)
  d(deltaPsi)/dtime = (-1) * F * V_MITO * 1000000 * 1 / Cmito * (J_Hleak + (-1) * J_Hres + J_ANT + J_HF1 + 2 * J_uni)
  d(h)/dtime = 1 * (d_INH - h * (Ca_PU + d_INH)) / tauh